A KEGG ortholog group

Name of this ortholog: sorting nexin-15
KEGG ortholog K17927
Symbol: SNX15

Genes in model organisms
* Homo sapiens (human): SNX15
* Rattus norvegicus (rat): Snx15
